Cytochrome P450 2B6 (gene CYP2B6, UniProt P20813, HMDBP01553, locus 19q13.2); also called CYPIIB6, Cytochrome P450 IIB1, 1,4-cineole 2-exo-monooxygenase

Organism: Homo sapiens
EC: 1.14.13.-
Location: Peripheral membrane protein; Peripheral membrane protein; Endoplasmic reticulum membrane; Microsome membrane
General function: Involved in monooxygenase activity
Specific function: Cytochromes P450 are a group of heme-thiolate monooxygenases. In liver microsomes, this enzyme is involved in an NADPH-dependent electron transport pathway. It oxidizes a variety of structurally unrelated compounds, including steroids, fatty acids, and xenobiotics. Acts as a 1,4-cineole 2-exo-monooxygenase.
Domains: p450 (PF00067)

Reactions
1,4-cineole + NADPH+Oxygen = 2-exo-hydroxy-1,4-cineole + NADP+Water (experimental data)

Pathways
Acetaminophen  Action Pathway (SMP00710); Acetylsalicylic Acid Action Pathway (SMP00083); Antipyrine Action Pathway (SMP00692); Antrafenine Action Pathway (SMP00693); Arachidonic Acid Metabolism (SMP00075); Arachidonic acid metabolism (map00590); Bromfenac Action Pathway (SMP00102); Carbamazepine Metabolism Pathway (SMP00634); Carprofen Action Pathway (SMP00694); Celecoxib Action Pathway (SMP00096); Chemical carcinogenesis - DNA adducts (map05204); Clopidogrel Action Pathway (SMP00260); Clopidogrel Metabolism Pathway (SMP00610); Cyclophosphamide Action Pathway (SMP00447); Cyclophosphamide Metabolism Pathway (SMP00604); Diclofenac Action Pathway (SMP00093); Diflunisal Action Pathway (SMP00289); Drug metabolism - cytochrome P450 (map00982); Etodolac Action Pathway (SMP00084); Etoricoxib Action Pathway (SMP00695); Fenoprofen Action Pathway (SMP00696); Flurbiprofen Action Pathway (SMP00697); Ibuprofen Action Pathway (SMP00086); Ifosfamide Action Pathway (SMP00448); Ifosfamide Metabolism Pathway (SMP00605); Indomethacin Action Pathway (SMP00104); Ketoprofen Action Pathway (SMP00085); Ketorolac Action Pathway (SMP00098); Leukotriene C4 Synthesis Deficiency (SMP00353); Lornoxicam Action Pathway (SMP00700); Lumiracoxib Action Pathway (SMP00699); Magnesium salicylate Action Pathway (SMP00698); Mefenamic Acid Action Pathway (SMP00109); Meloxicam Action Pathway (SMP00106); Metabolism of xenobiotics by cytochrome P450 (map00980); Methadone Action Pathway (SMP00408); Methadone Metabolism Pathway (SMP00624); Nabumetone Action Pathway (SMP00114); Naproxen Action Pathway (SMP00120); Nepafenac Action Pathway (SMP00702); Nevirapine Metabolism Pathway (SMP00642); Nicotine Action Pathway (SMP00431); Nicotine Metabolism Pathway (SMP00628); Oxaprozin Action Pathway (SMP00113); Phenylbutazone Action Pathway (SMP00701); Piroxicam Action Pathway (SMP00077); Retinol Metabolism (SMP00074); Retinol metabolism (map00830); Rofecoxib Action Pathway (SMP00087); Salicylate-sodium Action Pathway (SMP00708); Salicylic Acid Action Pathway (SMP00709); Salsalate Action Pathway (SMP00707); Sorafenib Metabolism Pathway (SMP00648); Sulindac Action Pathway (SMP00094); Suprofen Action Pathway (SMP00101); Tamoxifen Action Pathway (SMP00471); Tamoxifen Metabolism Pathway (SMP00606); Tenoxicam Action Pathway (SMP00706); Tiaprofenic Acid Action Pathway (SMP00705); Tolmetin Action Pathway (SMP00704); Tramadol Metabolism Pathway (SMP00637); Trisalicylate-choline Action Pathway (SMP00703); Valdecoxib Action Pathway (SMP00116); Valproic Acid Metabolism Pathway (SMP00635); Vitamin A Deficiency (SMP00336)

Associated metabolites
Heme; NADPH; Bupropion; Sertraline; Clopidogrel; Androstenedione; Formic acid; Estrone; Estradiol; NADP; Testosterone (PMID 19934256); Linoleic acid; Arachidonic acid; Parathion; Oxygen; Formaldehyde; Caffeine; all-trans-Retinoic acid; Paraxanthine; Valproic acid; Water; 5,6-Epoxy-8,11,14-eicosatrienoic acid; 8,9-Epoxyeicosatrienoic acid; Testosterone sulfate; Hydrogen sulfide; 19-Hydroxyandrost-4-ene-3,17-dione; 7a-Hydroxytestosterone; 19-Oxotestosterone; 6-Hydroxymelatonin; 15(S)-HPETE; 14,15-Epoxy-5,8,11-eicosatrienoic acid; 11,12-Epoxyeicosatrienoic acid; 16(R)-HETE; 11,12,15-THETA; 11H-14,15-EETA; 11,14,15-THETA; 9,10-Epoxyoctadecenoic acid; 12,13-EpOME; Codeine; Citalopram; 15H-11,12-EETA; 19-Oxoandrost-4-ene-3,17-dione; 19-Hydroxytestosterone; 19(S)-HETE; Vitamin D3 (PMID 19934256); Fluvoxamine (PMID 19934256); Nicotine (PMID 19934256); Tramadol (PMID 19934256); 7-Hydroxyticlopidine (PMID 17101742, 19934256); N-Desmethylcitalopram (PMID 19934256); Nelfinavir (PMID 11159797, 18602099, 19934256); Temazepam (PMID 19934256); 12-Hydroxynevirapine (PMID 19515014, 19934256); 3',4'-Dihydrodiol; Lidocaine (PMID 19934256); Ropivacaine (PMID 19934256); 4-ene-Valproic acid (PMID 19515014); Methadone (PMID 19515014, 19934256, 15371986); Clobazam (PMID 19934256); Mexiletine (PMID 19934256); Sorafenib (PMID 21350850); Meperidine (PMID 19934256, 15319333); Raloxifene (PMID 17101742); Ritonavir (PMID 18602099, 19934256); Cisplatin (PMID 19378397); 4-Hydroxycyclophosphamide (PMID 19515014, 12136253, 19934256); Carbamazepine (PMID 19934256); Cinnarizine (PMID 19515014, 19934256); 4'-Hydroxydiclofenac (PMID 19934256); Cisapride (PMID 19934256); Nicardipine (PMID 19934256); Efavirenz (PMID 19515014, 11159797, 17101742, 19934256); Clofibrate (PMID 19934256); O-Desmethylverapamil (D-702) (PMID 19934256); N-Desmethyltamoxifen (PMID 19515014, 15159443, 12124303, 19934256); Midazolam (PMID 9732386, 19934256, 11996015); Amprenavir (PMID 19934256); Paroxetine (PMID 19934256); Modafinil (PMID 19934256); Carbinoxamine (PMID 19934256); Epinastine (PMID 19934256); Isoflurane (PMID 19934256); 2-Oxoclopidogrel (PMID 17101742, 19515014, 19934256); Irinotecan (PMID 19934256); Methimazole (PMID 19934256); Malathion (PMID 19934256); Roxithromycin (PMID 19934256); Primidone (PMID 19934256); 4-Hydroxypropofol (PMID 17101742, 19515014, 19934256); Methylphenobarbital (PMID 19934256); Perphenazine (PMID 19934256); Benzphetamine (PMID 15769884, 19144770); Ethanol (PMID 19934256); Quinidine (PMID 19934256); Doxorubicin (PMID 21642392); Methoxyflurane (PMID 19934256); Selegiline (PMID 18311418, 19300583, 17495414, 17101742, 19934256); Memantine (PMID 19934256); Rifampin (PMID 17639026, 19934256); Promethazine (PMID 19934256); Perhexiline (PMID 19934256); 6-Hydroxyfluvastatin (PMID 19515014); Miconazole (PMID 19934256); Nifedipine (PMID 19934256); Sulfinpyrazone (PMID 19934256); Desipramine (PMID 19934256); Trifluoroacetic acid (PMID 19934256); Itraconazole (PMID 17101742); Orphenadrine (PMID 12515593, 12712632, 8242617, 8789153, 12813002); 3-Dechloroethylifosfamide (PMID 16702183, 15919850, 19515014, 10348794); Domperidone (PMID 19934256); Dexamethasone (PMID 19934256); Sevoflurane (PMID 19934256); Fosphenytoin (PMID 15123723, 14977870); Colchicine (PMID 19934256); 3-Hydroxymethylantipyrine (PMID 19934256); Ethylmorphine (PMID 19934256); Flunitrazepam (PMID 19934256); Clotiazepam (PMID 19934256); Lopinavir (PMID 19934256); Thiotepa (PMID 19934256); Bifonazole (PMID 10592235); Flunarizine (PMID 19515014); Nilotinib (PMID 20810928); Permethrin (PMID 19934256); Mianserin (PMID 19934256); Artemether (PMID 18350255); Methyltestosterone (PMID 19934256); Fospropofol (PMID 19702527, 11298076); Sulfaphenazole (PMID 19934256)

Gene Ontology
Biological process: steroid metabolic process; exogenous drug catabolic process; cellular ketone metabolic process; xenobiotic metabolic process
Cellular component: endoplasmic reticulum membrane
Function: catalytic activity; transition metal ion binding; oxidoreductase activity; electron carrier activity; iron ion binding; monooxygenase activity; heme binding; binding; oxidoreductase activity, acting on paired donors, with incorporation or reduction of molecular oxygen, reduced flavin or flavoprotein as one donor, and incorporation of one atom of oxygen; metal ion binding; cation binding; ion binding
Molecular function: electron carrier activity; iron ion binding; oxidoreductase activity, acting on paired donors, with incorporation or reduction of molecular oxygen, reduced flavin or flavoprotein as one donor, and incorporation of one atom of oxygen; heme binding; monooxygenase activity
Process: oxidation reduction; metabolic process

References
PMID 15057824, PMID 12721789, PMID 15469410, PMID 2573390, PMID 2813061, PMID 10768437, PMID 11243870, PMID 11470993, PMID 12642465, PMID 14551287, PMID 15190123